Reaction: Furfural + H2O + Oxygen <=> 2-Furoate + Hydrogen peroxide
KEGG reaction R10212

Equation
Furfural + H2O + Oxygen <=> 2-Furoate + Hydrogen peroxide

Compounds
* H2O (C00001, H2O)
* Oxygen (C00007, O2)
* Hydrogen peroxide (C00027, H2O2)
* 2-Furoate (C01546, C5H4O3)
* Furfural (C14279, C5H4O2)

Substrate-product pairs
* 2-Furoate / Furfural (RC00075)
* Oxygen / Hydrogen peroxide (RC02755)

Pathways
* Furfural degradation (map00365)
* Metabolic pathways (map01100)
* Microbial metabolism in diverse environments (map01120)

Orthologs
* 5-(hydroxymethyl)furfural/furfural oxidase (hmfH, K16873)

Comment
* furfural oxidoreductase
